COPB1 (Homo sapiens): relations recorded in Comparative Toxicogenomics Database
This database curates links between chemicals and genes. Its gene-to-gene pairs are inferred by rule, often only because both genes are linked to the same chemical, so the cited papers may not show a direct effect.

COPB1 has its state changed by AQP7 [PMID 11972053, 32406909]; AQP9 [PMID 11972053, 19341753, 32406909]; AS3MT [PMID 28537708, 32406909]; CTSL [PMID 23968587, 32406909]; GSTO1 [PMID 16930657, 32406909]; OGA; PNP [PMID 12928150, 19248796, 32406909]; SLCO1B1 [PMID 16479312, 32406909].
COPB1 is affected by 4,4'-sulfonyldiphenol [PMID 31945527]; Arsenic Trioxide [PMID 20458559]; Bisphenol B [PMID 34186270]; Delta(9)-tetrahydrocannabinol [PMID 29691375]; FR900359 [PMID 37730182]; Resveratrol [PMID 23557933]; arsenite(3-) [PMID 32406909]; atrazine [PMID 22378314]; benzo[a]pyrene [PMID 27901495]; bisphenol F [PMID 34186270]; cadmium atom [PMID 33040242]; chloropicrin [PMID 26352163]; cyclosporin A [PMID 20106945]; dicrotophos [PMID 28302478]; enzyme inhibitor [PMID 23301498]; ivermectin [PMID 32959892]; perfluorooctanoic acid [PMID 26879310]; ribonucleotide; sodium arsenite [PMID 30528433]; tert-butyl hydroperoxide [PMID 15336504]; tunicamycin [PMID 22378314]; valproic acid [PMID 23179753, 25979313].
COPB1 is in a complex with G3BP1.